A compound

Properties:
* Formula: C15H24
* Exact mass: 204.1878
* Mol weight: 204.35

Reactions:
* trans,trans-Farnesyl diphosphate <=> this compound + Diphosphate (R06523, EC 4.2.3.21)
* this compound + [Reduced NADPH---hemoprotein reductase] + Oxygen <=> Solavetivol + [Oxidized NADPH---hemoprotein reductase] + H2O (R09576, EC 1.14.14.151, 1.14.13.121)
* this compound + 2 [Reduced NADPH---hemoprotein reductase] + 2 Oxygen <=> Solavetivone + 2 [Oxidized NADPH---hemoprotein reductase] + 3 H2O (R10073, EC 1.14.14.151, 1.14.13.121)

Pathways:
* Sesquiterpenoid and triterpenoid biosynthesis (map00909)
* Biosynthesis of terpenoids and steroids (map01062)
* Biosynthesis of secondary metabolites (map01110)

Classification:
* Lipids > PR  Prenol lipids > PR01 Isoprenoids > PR0103 C15 isoprenoids (sesquiterpenes) > PR010365 Spirovetivane sesquiterpenoids
* Phytochemical compounds > Terpenoids > Sesquiterpenoids (C15) > Bisabolanes

This compound is Vetispiradiene.
KEGG compound C12142
Also called: (-)-Vetispiradiene; (-)-Premnaspirodiene

Cross-references:
* PubChem: 14289
* ChEBI: 46971
* LIPIDMAPS: LMPR0103650003
* KNApSAcK: C00040067
* PDB-CCD: 6BW[PDBj]
* NIKKAJI: J960.798F
